Reaction catalysed:
- 4-hydroxybutanoyl-CoA = (2E)-butenoyl-CoA + H2O
Rhea reactions: 4-hydroxybutanoyl-CoA = (2E)-butenoyl-CoA + H2O (RHEA:26530)
Cofactors recorded on its proteins: FAD (1), [4Fe-4S] cluster (1)

Swiss-Prot proteins (1 in 1 organisms):
- Clostridium aminobutyricum: abfD (P55792)

This is EC 4.2.1.120, 4-hydroxybutanoyl-CoA dehydratase.
Class: Lyases (EC 4.-.-.-) > Carbon-oxygen lyases (EC 4.2.-.-) > Hydro-lyases (EC 4.2.1.-)
Comments:
- The enzyme has been characterized from several microorganisms, including Clostridium kluyveri, where it participates in succinate fermentation, Clostridium aminobutyricum, where it participates in 4-aminobutyrate degradation, and Metallosphaera sedula, where it participates in the 3-hydroxypropionate/4-hydroxybutyrate cycle, an autotrophic CO2 fixation pathway found in some thermoacidophilic archaea.
